# collagen type XVI alpha
KEGG ortholog K24339
Symbol: COL16A

Pathways:
  Protein digestion and absorption (map04974)

Genes in model organisms:
  Homo sapiens (human): COL16A1
  Mus musculus (house mouse): Col16a1
  Rattus norvegicus (rat): Col16a1
  Danio rerio (zebrafish): col16a1

Cross-references:
  GO: 0030020

References:
  Pan TC et al. Cloning and chromosomal location of human alpha 1(XVI) collagen. Proc Natl Acad Sci U S A 89:6565-9 (1992) PMID:1631157
